The Calicivirus NS1-2 Viroporin (NS1-2 VP) Family (TC 1.A.125)
============================================================

Transporter Classification Database family. Class 1: Channels/Pores; subclass 1.A: α-Type Channels.

The Calicivirus NS1-2 Viroporin (NS1-2 VP) Family Enteric viruses in the Caliciviridae family cause acute gastroenteritis in humans and animals. A common strategy among enteric viruses, including rotaviruses and enteroviruses, is to encode a viroporin that is targeted to the endoplasmic reticulum (ER) and disrupts host calcium (Ca2+) homeostasis. The nonstructural proteins of caliciviruses and enteroviruses, including the calicivirus NS1-2 protein and the 2B viroporin of enteroviruses. Caliciviruses alter Ca2+ homeostasis for virus replication, and the NS1-2 protein has viroporin activity like its enterovirus counterpart (Strtak et al. 2019). Tulane virus (TV), a rhesus enteric calicivirus was used to examine Ca2+ signaling during infection and determine whether NS1-2 has viroporin activity that disrupts Ca2+ homeostasis. TV increased Ca2+ signaling during infection and increased cytoplasmic Ca2+ levels as are important for efficient replication. Further, TV NS1-2 localizes to the endoplasmic reticulum, the predominant intracellular Ca2+ store, and the NS2 region has characteristics of a viroporin domain. NS1-2 had viroporin activity in a classic bacterial functional assay and caused aberrant Ca2+ signaling when expressed in mammalian cells, but truncation of the VPD abrogated these activities. Thus, the NS2 region of NS1-2 is a viroporin, suggesting that enteric viruses, including those within Caliciviridae, exploit host Ca2+ signaling to facilitate their replication (Strtak et al. 2019). The viroporin of Tulane virus, a rhesus calicivirus, corresponds to the first 233 aas with 2 C-terminal TMSs of the polyprotein cited under TC# 1.A.125.1.1.